Organism: Homo sapiens

Complexes listed under this subunit:
- Thrombospondin 5 complex: [this subunit] x3 [ComplexPortal, PDB; PMID 14755292, 15094115; PDB:3fby]

Subunit: COMP